Pnoc
Organism: Mus musculus
Protein name: Prepronociceptin

Receptors in cell-cell communication lists:
1. Oprl1 (Nociceptin receptor): listed by Baccin 2020, Cain 2020, CellChatDB v2, CellTalkDB, ConnectomeDB2025, LIANA mouse consensus, NeuronChatDB, NicheNet v1, OmniPath ligrecextra, Skelly 2018, Yuzwa 2016; OPIOID signalling; non-protein signaling; Neuropeptide; inferred from the human pair; stimulation; secreted ligand; curators' verdict: not expressed; PMID 29934561, 34724150, 20180617, 10369464, 10692489, 11097863, 12070757, 12967935, 22827708, 7481766, 8849681, 16189514, 36638794, 9413015, 23597562, 9353393
2. Adra2a (Alpha-2A adrenergic receptor): listed by LIANA mouse consensus, NicheNet v1, OmniPath ligrecextra; predicted; PMID 32196115
3. Mtnr1a (Melatonin receptor type 1A): listed by LIANA mouse consensus, NicheNet v1, OmniPath ligrecextra; predicted; PMID 32196115
4. Grm7 (Metabotropic glutamate receptor 7): listed by LIANA mouse consensus, NicheNet v1; predicted
5. Ackr3 (Atypical chemokine receptor 3): listed by NicheNet v1; predicted
6. Adora1 (Adenosine receptor A1): listed by NicheNet v1; predicted
7. Adora3 (Adenosine receptor A3): listed by NicheNet v1; predicted
8. Adra2b (Alpha-2B adrenergic receptor): listed by NicheNet v1; predicted
9. Adra2c (Alpha-2C adrenergic receptor): listed by NicheNet v1; predicted
10. Agtr2 (Type-2 angiotensin II receptor): listed by NicheNet v1; predicted
11. Aplnr (Apelin receptor): listed by NicheNet v1; predicted
12. Bdkrb1 (B1 bradykinin receptor): listed by NicheNet v1; predicted
13. Bdkrb2 (B2 bradykinin receptor): listed by NicheNet v1; predicted
14. C3ar1 (C3a anaphylatoxin chemotactic receptor): listed by NicheNet v1; predicted
15. C5ar1 (C5a anaphylatoxin chemotactic receptor 1): listed by NicheNet v1; predicted
16. Casr (Extracellular calcium-sensing receptor): listed by NicheNet v1; predicted
17. Ccr1 (C-C chemokine receptor type 1): listed by NicheNet v1; predicted
18. Ccr10 (C-C chemokine receptor type 10): listed by NicheNet v1; predicted
19. Ccr2 (C-C chemokine receptor type 2): listed by NicheNet v1; predicted
20. Ccr3 (Probable C-C chemokine receptor type 3): listed by NicheNet v1; predicted
21. Ccr4 (C-C chemokine receptor type 4): listed by NicheNet v1; predicted
22. Ccr5 (C-C chemokine receptor type 5): listed by NicheNet v1; predicted
23. Ccr6 (C-C chemokine receptor type 6): listed by NicheNet v1; predicted
24. Ccr7 (C-C chemokine receptor type 7): listed by NicheNet v1; predicted
25. Ccr8 (C-C chemokine receptor type 8): listed by NicheNet v1; predicted
26. Ccr9 (C-C chemokine receptor type 9): listed by NicheNet v1; predicted
27. Chrm2 (Muscarinic acetylcholine receptor M2): listed by NicheNet v1; predicted
28. Chrm4 (Muscarinic acetylcholine receptor M4): listed by NicheNet v1; predicted
29. Cnr1 (Cannabinoid receptor 1): listed by NicheNet v1; predicted
30. Cnr2 (Cannabinoid receptor 2): listed by NicheNet v1; predicted
31. Cxcr1 (C-X-C chemokine receptor type 1): listed by NicheNet v1; predicted
32. Cxcr2 (C-X-C chemokine receptor type 2): listed by NicheNet v1; predicted
33. Cxcr3 (C-X-C chemokine receptor type 3): listed by NicheNet v1; predicted
34. Cxcr4 (C-X-C chemokine receptor type 4): listed by NicheNet v1; predicted
35. Cxcr5 (C-X-C chemokine receptor type 5): listed by NicheNet v1; predicted
36. Cxcr6 (C-X-C chemokine receptor type 6): listed by NicheNet v1; predicted
37. Drd2 (Dopamine receptor D2): listed by NicheNet v1; predicted
38. Drd3 (Dopamine receptor D3): listed by NicheNet v1; predicted
39. Drd4 (Dopamine receptor D4): listed by NicheNet v1; predicted
40. Fpr1 (N-formyl peptide receptor 1): listed by NicheNet v1; predicted
41. Fpr2 (Formyl peptide receptor 2): listed by NicheNet v1; predicted
42. G5E8D5: listed by OmniPath ligrecextra; PMID 32196115
43. Gabbr1 (Gamma-aminobutyric acid type B receptor subunit 1): listed by NicheNet v1; predicted
44. Gabbr2 (Gamma-aminobutyric acid type B receptor subunit 2): listed by NicheNet v1; predicted
45. Galr1 (Galanin receptor type 1): listed by NicheNet v1; predicted
46. Galr2 (Galanin receptor type 2): listed by NicheNet v1; predicted
47. Galr3 (Galanin receptor type 3): listed by NicheNet v1; predicted
48. Gper1 (G protein-coupled estrogen receptor 1): listed by NicheNet v1; predicted
49. Gpr17 (Uracil nucleotide/cysteinyl leukotriene receptor): listed by NicheNet v1; predicted
50. Gpr18 (N-arachidonyl glycine receptor): listed by NicheNet v1; predicted
51. Gpr55 (G protein-coupled receptor 55): listed by NicheNet v1; predicted
52. Grm2 (Metabotropic glutamate receptor 2): listed by NicheNet v1; predicted
53. Grm3 (Metabotropic glutamate receptor 3): listed by NicheNet v1; predicted
54. Grm4 (Metabotropic glutamate receptor 4): listed by NicheNet v1; predicted
55. Grm6 (Metabotropic glutamate receptor 6): listed by NicheNet v1; predicted
56. Grm8 (Metabotropic glutamate receptor 8): listed by NicheNet v1; predicted
57. Hcar1 (Hydroxycarboxylic acid receptor 1): listed by NicheNet v1; predicted
58. Hcar2 (Hydroxycarboxylic acid receptor 2): listed by NicheNet v1; predicted
59. Hrh3 (Histamine H3 receptor): listed by NicheNet v1; predicted
60. Hrh4 (Histamine H4 receptor): listed by NicheNet v1; predicted
61. Htr1a (5-hydroxytryptamine receptor 1A): listed by NicheNet v1; predicted
62. Htr1b (5-hydroxytryptamine receptor 1B): listed by NicheNet v1; predicted
63. Htr1d (5-hydroxytryptamine receptor 1D): listed by NicheNet v1; predicted
64. Htr1f (5-hydroxytryptamine receptor 1F): listed by NicheNet v1; predicted
65. Htr5a (5-hydroxytryptamine receptor 5A): listed by NicheNet v1; predicted
66. Lpar1 (Lysophosphatidic acid receptor 1): listed by NicheNet v1; predicted
67. Lpar2 (Lysophosphatidic acid receptor 2): listed by NicheNet v1; predicted
68. Lpar3 (Lysophosphatidic acid receptor 3): listed by NicheNet v1; predicted
69. Lpar5 (Lysophosphatidic acid receptor 5): listed by NicheNet v1; predicted
70. Mchr1 (Melanin-concentrating hormone receptor 1): listed by NicheNet v1; predicted
71. Mtnr1b (Melatonin receptor type 1B): listed by NicheNet v1; predicted
72. Nmur1 (Neuromedin-U receptor 1): listed by NicheNet v1; predicted
73. Nmur2 (Neuromedin-U receptor 2): listed by NicheNet v1; predicted
74. Npbwr1 (Neuropeptides B/W receptor type 1): listed by NicheNet v1; predicted
75. Npy1r (Neuropeptide Y receptor type 1): listed by NicheNet v1; predicted
76. Npy2r (Neuropeptide Y receptor type 2): listed by NicheNet v1; predicted
77. Npy4r (Neuropeptide Y receptor type 4): listed by NicheNet v1; predicted
78. Npy5r (Neuropeptide Y receptor type 5): listed by NicheNet v1; predicted
79. Oprd1 (Delta-type opioid receptor): listed by NicheNet v1; predicted
80. Oprk1 (Kappa-type opioid receptor): listed by NicheNet v1; predicted
81. Oprm1 (Mu-type opioid receptor): listed by NicheNet v1; predicted
82. Oxgr1 (2-oxoglutarate receptor 1): listed by NicheNet v1; predicted
83. P2ry12 (P2Y purinoceptor 12): listed by NicheNet v1; predicted
84. P2ry13 (P2Y purinoceptor 13): listed by NicheNet v1; predicted
85. P2ry14 (P2Y purinoceptor 14): listed by NicheNet v1; predicted
86. P2ry4 (P2Y purinoceptor 4): listed by NicheNet v1; predicted
87. Ptgdr2 (Prostaglandin D2 receptor 2): listed by NicheNet v1; predicted
88. Ptger3 (Prostaglandin E2 receptor EP3 subtype): listed by NicheNet v1; predicted
89. Rxfp3 (Relaxin-3 receptor 1): listed by NicheNet v1; predicted
90. Rxfp4 (Relaxin-3 receptor 2): listed by NicheNet v1; predicted
91. S1pr1 (Sphingosine 1-phosphate receptor 1): listed by NicheNet v1; predicted
92. S1pr2 (Sphingosine 1-phosphate receptor 2): listed by NicheNet v1; predicted
93. S1pr3 (Sphingosine 1-phosphate receptor 3): listed by NicheNet v1; predicted
94. S1pr4 (Sphingosine 1-phosphate receptor 4): listed by NicheNet v1; predicted
95. S1pr5 (Sphingosine 1-phosphate receptor 5): listed by NicheNet v1; predicted
96. Sstr1 (Somatostatin receptor type 1): listed by NicheNet v1; predicted
97. Sstr2 (Somatostatin receptor type 2): listed by NicheNet v1; predicted
98. Sstr3 (Somatostatin receptor type 3): listed by NicheNet v1; predicted
99. Sstr4 (Somatostatin receptor type 4): listed by NicheNet v1; predicted
100. Sstr5 (Somatostatin receptor type 5): listed by NicheNet v1; predicted
101. Sucnr1 (Succinate receptor 1): listed by NicheNet v1; predicted
102. Tas2r108: listed by NicheNet v1; predicted
103. Tas2r114 (Taste receptor type 2 member 114): listed by NicheNet v1; predicted
104. Tas2r118: listed by NicheNet v1; predicted
105. Tas2r119 (Taste receptor type 2 member 119): listed by NicheNet v1; predicted
106. Tas2r120 (Taste receptor type 2 member 120): listed by NicheNet v1; predicted
107. Tas2r121: listed by NicheNet v1; predicted
108. Tas2r126: listed by NicheNet v1; predicted
109. Tas2r130: listed by NicheNet v1; predicted
110. Tas2r135 (Taste receptor type 2 member 135): listed by NicheNet v1; predicted
111. Tas2r136 (Taste receptor type 2 member 136): listed by NicheNet v1; predicted
112. Tas2r137: listed by NicheNet v1; predicted
113. Tas2r138: listed by NicheNet v1; predicted
114. Tas2r139: listed by NicheNet v1; predicted
115. Tas2r140 (Taste receptor type 2 member 140): listed by NicheNet v1; predicted
116. Tas2r144: listed by NicheNet v1; predicted